Organism: Cryptosporidium parvum Iowa II
Source: Library of Apicomplexan Metabolic Pathways (LAMP)

Enzymes:
- Dephospho-CoA kinase; EC Number: 2.7.1.24; Gene id: cgd2_380
- Pantothenate kinase; EC Number: 2.7.1.33; Gene id: cgd7_4950
- Pantothenate kinase; EC Number: 2.7.1.33; Gene id: cgd8_270
- Pantetheine-phosphate adenylyltransferase; EC Number: 2.7.7.3; Gene id: Missing in annotation
- Holo-[acyl-carrier-protein] synthase; EC Number: 2.7.8.7; Gene id: cgd8_4740
- Phosphopantothenoylcysteine decarboxylase; EC Number: 4.1.1.36; Gene id: cgd3_870
- Phosphopantothenate-cysteine ligase; EC Number: 6.3.2.5; Gene id: cgd4_2250
- Apo-Acyl carrier protein; EC Number: none; Gene id: Missing in annotation

Pathway name: CoA biosynthesis

Coenzyme A (CoA) is an important cofactor (acyl-chain carrier) for many cellular functions including the citrate cycle and fatty acid biosynthesis and metabolism. Vitamin B5, also known as pantothenate is the precursor for CoA biosynthesis. Pantothenate synthesis takes place in plants, fungi and some bacteria, whereas animals salvage pantothenate from diet and CoA biosynthesis from pantothenate is present in most organisms. Plasmodium falciparum utilises pantothenate from host and converts it to CoA, whereas Toxoplasma gondii possesses the four enzymes required for the generation of pantothenate from the branched chain amino acid valine. Cryptosporidium species possess the ability to synthesise CoA from pantothenate, but cannot synthesise pantothenate de novo. Of the enzymes involved in the conversion of pantothenate to CoA, pantetheine-phosphate adenylyltransferase is missing in gene models of all three Cryptosporidium species.

Sources and fates of metabolites:
- substrate Pantothenate, from Host
- product CoA, used in Pyruvate metabolism
- substrate Methylene-THF, from Recycling of folate
- product THF, used in Recycling of folate
- substrate Cysteine, from Host
